Shikimate (cpd00383) in ModelSEED biochemistry

formula C7H9O5, charge -1, mass 173.0; SMILES O=C([O-])C1=C[C@@H](O)[C@@H](O)[C@H](O)C1; InChIKey JXOHGGNKMLTUBP-HSUXUTPPSA-M

Synonyms: (3R,4S,5R)--3,4,5-trihydroxycyclohex-1-ene-1-carboxylate; 1-cyclohexene-1-carboxylic acid, 3,4,5-trihydroxy-; 3,4,5-Trihydroxy-1-cyclohexenecarboxylic acid; 3,4,5-trihydroxy-1-cyclohexene-1-carboxylate; Shikimic acid; shikimic acid

KEGG C00493; MetaCyc SHIKIMATE; ChEBI 36208; BiGG skm

Formed in:
- CoA + 5-O-Caffeoylshikimic acid <=> Caffeoyl-CoA + Shikimate (rxn05137, EC 2.3.1.133, 3.1.2.-)
- H+ [outside] + Shikimate [outside] <=> H+ [inside] + Shikimate [inside] (rxn09256)
- Shikimate [inside] <=> Shikimate [outside] (rxn09257)
- CoA + caffeoylshikimate <=> Caffeoyl-CoA + Shikimate (rxn23803, EC 3.1.2.-)
- H2O + 5-O-Caffeoylshikimic acid <=> H+ + Shikimate + Caffeate (rxn40440)
- NADPH + H+ => NADP + Shikimate (rxn41056, EC 1.1.1.25)
- NADH + H+ => NAD + Shikimate (rxn42921)
- H2O + caffeoylshikimate <=> H+ + Shikimate + Caffeate (rxn52779)
Consumed in:
- ATP + Shikimate <=> ADP + H+ + 3-phosphoshikimate (rxn01739, EC 2.7.1.71)
- NADP + Shikimate <=> NADPH + H+ + 3-Dehydroshikimate (rxn01740, EC 1.1.1.25, 1.1.1.282)
- NADP + Shikimate <=> NADPH + H+ + 5-Dehydroshikimate (rxn01741, EC 1.1.1.25)
- Pyrroloquinoline-quinone + Shikimate => PQQH2 + 3-Dehydroshikimate (rxn01742, EC 1.1.5.8, 1.1.99.25)
- 4-Coumaroyl-CoA + Shikimate <=> CoA + 4-Coumaroylshikimate (rxn01743, EC 2.3.1.133)
- NAD + Shikimate <=> NADH + H+ + 3-Dehydroshikimate (rxn04662, EC 1.1.1.-, 1.1.1.282)
- Shikimate + NAD-P-OR-NOP <=> H+ + 3-Dehydroshikimate + NADH-P-OR-NOP (rxn24538, EC 1.1.1.282)
- Shikimate + Quinones <=> 3-Dehydroshikimate + Reduced-Quinones (rxn27111, EC 1.1.5.8)
- Shikimate + Vitamin K1 <=> 3-Dehydroshikimate + Phytonadiol (rxn37547, EC 1.1.5.8)
- Shikimate + p-Benzosemiquinone <=> H+ + Quinol + 3-Dehydroshikimate (rxn37548, EC 1.1.5.8)
- Shikimate + 2-Demethylmenaquinone 8 <=> 3-Dehydroshikimate + 2-Demethylmenaquinol 8 (rxn37549, EC 1.1.5.8)
- Shikimate + Demethylphylloquinone <=> 3-Dehydroshikimate + 3-phytyl-1,4-naphtoquinol (rxn37550, EC 1.1.5.8)
- Shikimate + Ubiquinone-8 => 3-Dehydroshikimate + Ubiquinol-8 (rxn37551, EC 1.1.5.8)
- Shikimate + Ubiquinone-9 => 3-Dehydroshikimate + ubiquinol(9) (rxn37552, EC 1.1.5.8)
- Shikimate + Ubidecarenone => 3-Dehydroshikimate + ubiquinol(10) (rxn37553, EC 1.1.5.8)
- Shikimate + NAD-P-OR-NOP <=> H+ + NADH-P-OR-NOP (rxn44286, EC 1.1.1.282)
- Shikimate + Quinones <=> (nothing) (rxn46590)
- Shikimate + 4-coumaroyl-CoA <=> CoA + 4-Coumaroylshikimate (rxn48734)
- Shikimate + a_quinone <=> 3-Dehydroshikimate + a quinol (rxn52393)
- Shikimate => H2O + (4R,5R)-4,5-Dihydroxycyclohexa-1(6),2-diene-1-carboxylate (rxn60501)